GTF3A
Organism: Homo sapiens
Identifier: Q92664
Protein name: Transcription factor IIIA

Regulation collected from pathway and interaction resources:
MYC (Myc proto-oncogene protein) activates GTF3A [SPIKE; PMID 17093053]
OPTN (Optineurin) activates GTF3A [HPRD, Wang; PMID 10756201]
Signalling regulators without a cited paper, each activates GTF3A: ACTB, ARID1A, NF1, SMARCA4, SMARCB1, SMARCC1, SMARCC2, SMARCD1, SMARCE1 [Wang]
FOXP3 (Forkhead box protein P3) regulates transcription of GTF3A [HTRIdb; PMID 20554955]
Transcription factors without a cited paper, each induces transcription of GTF3A: JUN [TFactS]
Binding partners, no direction known: ABL1 [DOMINO, SPIKE; PMID 17474147]; EPS8 [Cui2007, Wang]; FYN [DOMINO, SPIKE; PMID 17474147]; RCHY1 [Cui2007, Wang]

Intercellular roles and location: intracellular